MNXR159153: reaction in the MetaNetX namespace

Reaction: Sulfurated [sulfur carrier] (MNXM1094144) + L-alanine (MNXM1105732) = Unsulfurated [sulfur carrier] (MNXM1094424) + L-cysteine (MNXM738068)
Not balanced or not checked.
Compounds:
- Sulfurated [sulfur carrier] (MNXM1094144; biggM:ssc)
- L-alanine (MNXM1105732; chebi:57972), C3H7NO2, charge 0, SMILES C[C@H]([NH3+])C(=O)[O-]
- Unsulfurated [sulfur carrier] (MNXM1094424; biggM:unsc)
- L-cysteine (MNXM738068; chebi:35235), C3H7NO2S, charge 0, SMILES [NH3+][C@@H](CS)C(=O)[O-]

The same reaction in each source database:
- BiGG LCYSTST: L-Alanine + Sulfurated [sulfur carrier] = L-Cysteine + H+ + Unsulfurated [sulfur carrier]
